Pathway: biotin biosynthesis
Organism: Proteus mirabilis (strain HI4320)

Class: Cofactor biosynthesis

Member: 8-amino-7-oxononanoate synthase, gene bioF (PMI0604), UniProt B4ESU4, EC 2.3.1.47
  6-carboxyhexanoyl-[ACP] + L-alanine + H(+) = (8S)-8-amino-7-oxononanoate + holo-[ACP] + CO2 [RHEA:42288]
  Cofactors: pyridoxal 5'-phosphate
  Evidence for the pathway: by sequence model
Member: Pimeloyl-[acyl-carrier protein] methyl ester esterase, gene bioH (PMI2924), UniProt B4EZM6, EC 3.1.1.85
  6-carboxyhexanoyl-[ACP] methyl ester + H2O = 6-carboxyhexanoyl-[ACP] + methanol + H(+) [RHEA:42700]
  Location: Cytoplasm
  Function: The physiological role of BioH is to remove the methyl group introduced by BioC when the pimeloyl moiety is complete. It allows to synthesize pimeloyl-ACP via the fatty acid synthetic pathway through the hydrolysis of the ester bonds of pimeloyl-ACP esters.
  Evidence for the pathway: by sequence model

Sub-pathway: biotin from 7,8-diaminononanoate
Step 2 of 2: Biotin synthase, gene bioB (PMI0603), UniProt B4ESU3, EC 2.8.1.6
  (4R,5S)-dethiobiotin + (sulfur carrier)-SH + 2 reduced [2Fe-2S]-[ferredoxin] + 2 S-adenosyl-L-methionine = (sulfur carrier)-H + biotin + 2 5'-deoxyadenosine + 2 L-methionine + 2 oxidized [2Fe-2S]-[ferredoxin] [RHEA:22060]
  Cofactors: [4Fe-4S] cluster, [2Fe-2S] cluster
  Evidence for the pathway: by sequence model
